Data on one enzyme class from the literature (BRENDA)

Olivier, N.B.; Chen, M.M.; Behr, J.R.; Imperiali, B. In vitro biosynthesis of UDP-N,N'-diacetylbacillosamine by enzymes of the Campylobacter jejuni general protein glycosylation system (2006), Biochemistry, 45, 13659-13669.
Organisms: Campylobacter jejuni, Campylobacter jejuni NCTC 11168
Natural substrates and products: UDP-N-acetyl-alpha-D-galactosamine + N-acetyl-D-galactosaminyl-alpha-(1->3)-N,N'-diacetyl-alpha-D-bacillosaminyl-diphospho-tritrans,heptacis-undecaprenol -> UDP + N-acetyl-D-galactosaminyl-alpha-(1->4)-N-acetyl-D-galactosaminyl-alpha-(1->3)-N,N'-diacetyl-alpha-D-bacillosaminyl-diphospho-tritrans,heptacis-undecaprenol (the sugar 2,4-diacetamido-2,4,6-trideoxy-alpha-D-glucopyranose, termed N,N'-diacetylbacillosamine, i.e Bac2,4diNAc, is the first carbohydrate in the glycoprotein N-linked heptasaccharide. In vitro biosynthesis of the complete heptasaccharide lipid-linked donor by coupling the action of eight enzymes, PglF, PglE, PglD, PglC, PglA, PglJ, PglH, and PglI, in the Pgl pathway in a single reaction vessel, overview) [Campylobacter jejuni]
Substrates and products: in vitro transfer of N,N'-diacetylbacillosamine phosphate onto Und-P and the in vitro enzymatic synthesis of the heptasacccharide using a chemically synthesized undecaprenyl diphosphate-linked N,N'-diacetylbacillosamine. The reactions of PglC, PglA, PglH, PglJ and PglI are coupled in a single reaction vessel, NMR spectrometric product analysis [Campylobacter jejuni]; UDP-N-acetyl-alpha-D-galactosamine + N-acetyl-D-galactosaminyl-alpha-(1->3)-N,N'-diacetyl-alpha-D-bacillosaminyl-diphospho-tritrans,heptacis-undecaprenol -> UDP + N-acetyl-D-galactosaminyl-alpha-(1->4)-N-acetyl-D-galactosaminyl-alpha-(1->3)-N,N'-diacetyl-alpha-D-bacillosaminyl-diphospho-tritrans,heptacis-undecaprenol [Campylobacter jejuni]
Function: metabolism (the Pgl pathway produces the N-linked glycan heptasaccharide GalNAc-alpha1,4-GalNAc-alpha1,4-(Glcbeta1,3)-GalNAc-alpha1,4-GalNAc-alpha1,4-GalNAc-alpha1,3-Bac2,4diNAc-_1-Asn. The pathway begins with diphosphate bond formation between the Bac2,4diNAc phosphate and undecaprenylphosphate (Und-P) by Cj1124c (PglC) to form Bac2,4diNAc-alpha1-PP-Und. One N-acetylgalactosamine is linked to the polyisoprenediphosphate-bound N,N'-diacetylbacillosamine by Cj1125c (PglA) to form GalNAc-alpha1,3-Bac2,4diNAc-alpha1-PP-Und. Next, four additional GalNAc and one branching glucose are added sequentially to the isoprene-linked disaccharide by PglJ, PglH, and PglI, to form the heptasaccharide, overview) [Campylobacter jejuni]

Chen, M.M.; Weerapana, E.; Ciepichal, E.; Stupak, J.; Reid, C.W.; Swiezewska, E.; Imperiali, B. Polyisoprenol specificity in the Campylobacter jejuni N-linked glycosylation pathway (2007), Biochemistry, 46, 14342-14348.
Organisms: Campylobacter jejuni
Substrates and products: with polyisoprenols substrates of varying length, the enzyme exhibits specificity with respect to cis-double bond geometry and alpha-unsaturation of the native substrate are important features, while the precise polyisoprene length may be less critical. PglJ accepts the prenol-9 substrate with efficiencies equal to that of the native undecaprenol-based substrate; UDP-N-acetyl-alpha-D-galactosamine + N-acetyl-D-galactosaminyl-alpha-(1->3)-N,N'-diacetyl-alpha-D-bacillosaminyl-diphospho-tritrans,heptacis-undecaprenol -> UDP + N-acetyl-D-galactosaminyl-alpha-(1->4)-N-acetyl-D-galactosaminyl-alpha-(1->3)-N,N'-diacetyl-alpha-D-bacillosaminyl-diphospho-tritrans,heptacis-undecaprenol (in the assay, radiolabeled UDP-GalNAc is used with radiolabeled polyisoprenyl diphosphate Bac2,4diNAc-[3H]GalNAc, enzymatically synthesized)
KM: kinetics and substrate specificity, overview
Function: physiological function (the enzyme is involved in a general N-linked glycosylation pathway in which a heptasaccharide is sequentially assembled onto a polyisoprenyl diphosphate carrier, anchored at the cytoplasmic face of the inner membrane, and subsequently transferred to the asparagine side chain of an acceptor protein. The polyisoprenyl carrier plays a specific role in the function of these enzymes beyond a purely physical role as a membrane anchor)
Localisation: plasma membrane (associated, the enzyme functions at a membrane interface on the cytoplasmic side)
pH optimum: 8 (assay at)
Temperature optimum: 22 °C (assay at)
Cloning: gene pglJ, expression of His-tagged PglJ in Escherichia coli
Purification: recombinant His-tagged PglJ from Escherichia coli by nickel affinity chromatography and gel filtration

Glover, K.J.; Weerapana, E.; Imperiali, B. In vitro assembly of the undecaprenylpyrophosphate-linked heptasaccharide for prokaryotic N-linked glycosylation (2005), Proc. Natl. Acad. Sci. USA, 102, 14255-14259.
Organisms: Campylobacter jejuni, Campylobacter jejuni NCTC 11168
Natural substrates and products: UDP-N-acetyl-alpha-D-galactosamine + N-acetyl-D-galactosaminyl-alpha-(1->3)-N,N'-diacetyl-alpha-D-bacillosaminyl-diphospho-tritrans,heptacis-undecaprenol -> UDP + N-acetyl-D-galactosaminyl-alpha-(1->4)-N-acetyl-D-galactosaminyl-alpha-(1->3)-N,N'-diacetyl-alpha-D-bacillosaminyl-diphospho-tritrans,heptacis-undecaprenol [Campylobacter jejuni, Campylobacter jejuni NCTC 11168]
Function: metabolism (PglJ is part of a general N-linked glycosylation pathway, encoded by the pgl gene cluster, which culminates in the transfer of a heptasaccharide: GalNAc-alpha1,4-GalNAc-alpha1,4-(Glcbeta1,3)-GalNAc-alpha1,4-GalNAc-alpha1,4-GalNAc-alpha1,3-Bac, where Bac is bacillosamine (2,4-diacetamido-2,4,6-trideoxyglucose), from a membrane-anchored undecaprenylpyrophosphate-linked donor to the asparagine side chain of proteins at the Asn-X-Ser/Thr motif. PglJ adds the second GalNAc residues on to the isoprenoid-linked Bac carrier. PglJ transfers a single sugar) [Campylobacter jejuni]
Localisation: membrane (asociated) [Campylobacter jejuni]
Subunits: x * 41000, recombinant His-tagged PglJ, SDS-PAGE [Campylobacter jejuni]
Molecular weight: 41000 Da (x * 41000, recombinant His-tagged PglJ, SDS-PAGE) [Campylobacter jejuni]
pH optimum: 7-8 (assay at) [Campylobacter jejuni]
Cloning: gene pglJ, overexpression of His-tagged PglJ in Escherichia coli [Campylobacter jejuni]
Purification: recombinant His-tagged PglJ from Escherichia coli by nickel affinity chromatography [Campylobacter jejuni]

Asakura, H.; Kawamoto, K.; Murakami, S.; Tachibana, M.; Kurazono, H.; Makino, S.; Yamamoto, S.; Igimi, S. Ex vivo proteomics of Campylobacter jejuni 81-176 reveal that FabG affects fatty acid composition to alter bacterial growth fitness in the chicken gut (2016), Res. Microbiol., 167, 63-71 .
Organisms: Campylobacter jejuni subsp. jejuni, Campylobacter jejuni subsp. jejuni 81-176
Expression: up-regulated (expression is over 1.4fold increased at 4 weeks of Gallus gallus infection) [Campylobacter jejuni subsp. jejuni]
Application: medicine (among FabG, HydB, CJJ81176_0876 or MscS, CetB, FlhF, PurH, LpxC, Icd, enzyme PglJ is linked to bacterial adaptation in the poultry host) [Campylobacter jejuni subsp. jejuni]

Enzyme: EC 2.4.1.291: N-acetylgalactosamine-N,N'-diacetylbacillosaminyl-diphospho-undecaprenol 4-alpha-N-acetylgalactosaminyltransferase.
MetaCyc pathways: protein N-glycosylation (bacterial)
Olivier 2006, Protein: gene pglJ [Campylobacter jejuni, Campylobacter jejuni NCTC 11168]
Olivier 2006, Names used: PglJ [Campylobacter jejuni]
Chen 2007, Names used: PglJ
Glover 2005, Protein: gene pglJ, pgl gene cluster [Campylobacter jejuni, Campylobacter jejuni NCTC 11168]
Glover 2005, Names used: PglJ [Campylobacter jejuni]
Asakura 2016, Protein: A0A0H3P9R1 (serotype O:23/36) [Campylobacter jejuni subsp. jejuni, Campylobacter jejuni subsp. jejuni 81-176]
Asakura 2016, Names used: PglJ [Campylobacter jejuni subsp. jejuni]